Pyridoxine 5'-phosphate biosynthesis in Syntrophotalea carbinolica (strain DSM 2380 / NBRC 103641 / GraBd1) (Pelobacter carbinolicus)

Class: Cofactor biosynthesis

Sub-pathway: pyridoxine 5'-phosphate from D-erythrose 4-phosphate
Step 5 of 5: Pyridoxine 5'-phosphate synthase, gene pdxJ (Pcar_1002), UniProt Q3A5V4, EC 2.6.99.2
  3-amino-2-oxopropyl phosphate + 1-deoxy-D-xylulose 5-phosphate = pyridoxine 5'-phosphate + phosphate + 2 H2O + H(+) [RHEA:15265]
  Location: Cytoplasm
  Evidence for the pathway: by sequence model
